Disease-associated microglial activation prevents photoreceptor degeneration by suppressing the accumulation of cell debris and neutrophils in degenerating rat retinas
Disease-associated microglial activation prevents photoreceptor degeneration by suppressing the accumulation of cell debris and neutrophils in degenerating rat retinas. Juncai He, et al. Theranostics. 2022;12(6):2687-2706. PMC8965480, F9

DAM is activated in the photoreceptor layer of RCS rats in a CSF1R-dependent pathway and suppresses photoreceptor degeneration by removing dead photoreceptors and infiltrated neutrophils. In a variety of neurodegenerative diseases, activated microglia have been identified as DAM, showing a conserved transcriptional signature. During RP, apoptotic photoreceptors also promote DAM activation, switching from a homeostatic stage to an intermediate phenotype and then to the DAM phenotype. Initial activation following signals associated with RP pathology induced microglia into an intermediate phenotype, which is independent of CSF1R signaling for activation, and survival. However, the transition from this intermediate phenotype to the fully activated DAM phenotype may be a CSF1R-dependent transition involving the upregulation of the phagocytic ability to clear dead photoreceptors and infiltrated neutrophils. Treatment with a CSF1R inhibitor mainly eliminated DAM in the photoreceptor layer of RCS rats, which aggravated the degeneration of photoreceptors, suggesting that DAM play a protective role during RD.

Candidate Homo sapiens genes, from OCR of the figure and alias matching: CSF1R, CD68, AXL, TREM2
Candidate Mus musculus genes, from OCR of the figure and alias matching: Csf1r, Cd68, Axl, Trem2
